Anthocyanin biosynthesis

ModelSEED model template for Gram-positive bacteria, version 7. Each reaction is followed by the functional roles that bring it into a model.

UDP-glucose + H+ + Pelargonidin <=> UDP + Pelargonidin 3-glucoside (rxn04389; conditional)
Malonyl-CoA + Pelargonidin 3-glucoside => CoA + Pelargonidin 3-O-(6-O-malonyl-beta-D-glucoside) (rxn04616; conditional)
Malonyl-CoA + Pelargonidin 3-O-(6-O-malonyl-beta-D-glucoside) => CoA + Pelargonidin 3-O-3'',6''-O-dimalonylglucoside (rxn07674; conditional)
UDP-glucose + H+ + IdB 1027 <=> UDP + Cyanidin 3-O-glucoside (rxn04390; conditional)
Malonyl-CoA + Cyanidin 3-O-glucoside => CoA + Cyanidin-3-(6'-malonylglucoside) (rxn04632; conditional)
Malonyl-CoA + Cyanidin-3-(6'-malonylglucoside) => CoA + Cyanidin 3-O-3'',6''-O-dimalonylglucoside (rxn07675; conditional)
UDP-glucose + Ephdine <=> UDP + Mirtillin (rxn04391; conditional)
UDP-glucose + Mirtillin <=> UDP + Delphinidin 3-O-sophoroside (rxn07669; conditional)
Malonyl-CoA + Bisdemalonylsalvianin => CoA + Monodemalonylsalvianin (rxn04614; conditional)
Malonyl-CoA + Monodemalonylsalvianin => CoA + Salvianin (rxn04615; conditional)
UDP-L-rhamnose + Pelargonidin 3-glucoside <=> UDP + Pelargonidin 3-O-rutinoside (rxn04617; conditional)
UDP-glucose + Pelargonidin 3-O-rutinoside <=> UDP + Pelargonidin 3-rutinoside-5-glucopyranoside (rxn04618; conditional)
UDP-L-rhamnose + Cyanidin 3-O-glucoside <=> UDP + Cyanidin 3-O-rutinoside (rxn04633; conditional)
UDP-glucose + Cyanidin 3-O-rutinoside <=> UDP + Cyanidin 3-O-rutinoside 5-O-beta-D-glucoside (rxn04634; conditional)
4-Coumaroyl-CoA + Cyanidin 3-O-glucoside => CoA + Cyanidin 3-O-(6-O-p-coumaroyl)glucoside (rxn07111; conditional)
4-Coumaroyl-CoA + Cyanin => CoA + Shisonin (rxn07112; conditional)
Malonyl-CoA + Shisonin => CoA + Malonylshisonin (rxn07700; conditional)
UDP-glucose + Cyanidin 3-O-glucoside <=> UDP + Cyanin (rxn07113; conditional)
4-Coumaroyl-CoA + Cyanin => CoA + Cyanidin 3-O-beta-D-glucoside 5-O-(6-coumaroyl-beta-D-glucoside) (rxn07672; conditional)
Caffeoyl-CoA + Pelargonidin 3-glucoside => CoA + Pelargonidin 3-O-(6-caffeoyl-beta-D-glucoside) (rxn07663; conditional)
UDP-glucose + Pelargonidin 3-O-(6-caffeoyl-beta-D-glucoside) <=> UDP + Bisdemalonylsalvianin (rxn07665; conditional)
Caffeoyl-CoA + Pelargonin => CoA + Bisdemalonylsalvianin (rxn07666; conditional)
UDP-glucose + Pelargonidin 3-glucoside <=> UDP + Pelargonin (rxn07664; conditional)
4-Coumaroyl-CoA + Pelargonin => CoA + Pelargonidin 3-O-beta-D-glucoside 5-O-(6-coumaroyl-beta-D-glucoside) (rxn07670; conditional)
UDP-glucose + Pelargonidin 3-glucoside <=> UDP + Pelargonidin 3-O-sophoroside (rxn07667; conditional)
UDP-glucose + Cyanidin 3-O-glucoside <=> UDP + Cyanidin 3-O-sophoroside (rxn07668; conditional)
4-Coumaroyl-CoA + Delphin => CoA + Delphinidin 3-O-beta-D-glucoside 5-O-(6-coumaroyl-beta-D-glucoside) (rxn07673; conditional)
Malonyl-CoA + Delphinidin 3-O-(6-O-malonyl-beta-D-glucoside) => CoA + Delphinidin 3-O-3'',6''-O-dimalonylglucoside (rxn07676; conditional)
UDP-L-rhamnose + Mirtillin <=> UDP + Tulipanin (rxn07693; conditional)
UDP-glucose + Mirtillin <=> UDP + Delphin (rxn07701; conditional)
UDP-glucose + H+ + Delphin <=> UDP + Delphinidin 3,5,3'-triglucoside (rxn07702; conditional)
UDP-glucose + H+ + Delphinidin 3-O-(6-O-malonyl-beta-D-glucoside) <=> UDP + Delphinidin 3-O-(6''-O-malonyl)-beta-glucoside-3'-O-beta-glucoside (rxn07703; conditional)
UDP-glucose + Delphinidin 3-O-(6''-O-malonyl)-beta-glucoside-3'-O-beta-glucoside <=> UDP + Ternatin C5 (rxn07704; conditional)
UDP-glucose + H+ + Delphinidin 3-glucoside 5-caffoyl-glucoside <=> UDP + Albireodelphin (rxn07713; conditional)
Caffeoyl-CoA + Mirtillin => CoA + Delphinidin 3-O-(6-caffeoyl-beta-D-glucoside) (rxn07716; conditional)
4-Coumaroyl-CoA + Pelargonidin 3-glucoside => CoA + Pelargonidin 3-(6-p-coumaroyl)glucoside (rxn07717; conditional)
Caffeoyl-CoA + Cyanidin 3-O-glucoside => CoA + Cyanidin 3-(6-p-caffeoyl)glucoside (rxn07718; conditional)
4-Coumaroyl-CoA + Mirtillin => CoA + Delphinidin 3-(6-p-coumaroyl)glucoside (rxn07719; conditional)
Caffeoyl-CoA + Pelargonin => CoA + Pelargonidin 3-glucoside 5-caffeoylglucoside (rxn07720; conditional)
Caffeoyl-CoA + Cyanin => CoA + Cyanidin 3-glucoside 5-caffeoylglucoside (rxn07721; conditional)
UDPglucuronate + Cyanidin-3-(6'-malonylglucoside) <=> UDP + Cyanidin-3-O-(6''-O-malonyl-2''-O-glucuronyl)glucoside (rxn07722; conditional)
Malonyl-CoA + Mirtillin => CoA + Delphinidin 3-O-(6-O-malonyl-beta-D-glucoside) (rxn07728; conditional)
Caffeoyl-CoA + Delphin => CoA + Delphinidin 3-glucoside 5-caffoyl-glucoside (rxn07734; conditional)